MNXR157568: Galactolipid galactosyltransferase(20:5(5Z,8Z,11Z,14Z,17Z)/20:5(5Z,8Z,11Z,14Z,17Z))

Reaction: 1,2-Diacyl-sn-glycerol(20:5(5Z,8Z,11Z,14Z,17Z)/16:1(9Z)) + Digalactosyl-diacylglycerol(20:5(5Z,8Z,11Z,14Z,17Z)/20:5(5Z,8Z,11Z,14Z,17Z)) = 1,2-Diacyl-3-O-galactosyl-sn-glycerol(20:5(5Z,8Z,11Z,14Z,17Z)/20:5(5Z,8Z,11Z,14Z,17Z)) + 1,2-Diacyl-3-O-galactosyl-sn-glycerol(20:5(5Z,8Z,11Z,14Z,17Z)/16:1(9Z))
Not balanced or not checked.
Compounds:
- 1,2-Diacyl-sn-glycerol(20:5(5Z,8Z,11Z,14Z,17Z)/16:1(9Z)) (MNXM1091564; biggM:12dgr205n31619Z)
- Digalactosyl-diacylglycerol(20:5(5Z,8Z,11Z,14Z,17Z)/20:5(5Z,8Z,11Z,14Z,17Z)) (MNXM1092843; biggM:dgdg205n3)
- 1,2-Diacyl-3-O-galactosyl-sn-glycerol(20:5(5Z,8Z,11Z,14Z,17Z)/20:5(5Z,8Z,11Z,14Z,17Z)) (MNXM1093376; biggM:mgdg205n3)
- 1,2-Diacyl-3-O-galactosyl-sn-glycerol(20:5(5Z,8Z,11Z,14Z,17Z)/16:1(9Z)) (MNXM1093378; biggM:mgdg205n31619Z)

The same reaction in each source database:
- BiGG GGGT_EPA_EPA_2_c (Galactolipid galactosyltransferase(20:5(5Z,8Z,11Z,14Z,17Z)/20:5(5Z,8Z,11Z,14Z,17Z))): 1,2-Diacyl-sn-glycerol(20:5(5Z,8Z,11Z,14Z,17Z)/16:1(9Z)) + Digalactosyl-diacylglycerol(20:5(5Z,8Z,11Z,14Z,17Z)/20:5(5Z,8Z,11Z,14Z,17Z)) = 1,2-Diacyl-3-O-galactosyl-sn-glycerol(20:5(5Z,8Z,11Z,14Z,17Z)/20:5(5Z,8Z,11Z,14Z,17Z)) + 1,2-Diacyl-3-O-galactosyl-sn-glycerol(20:5(5Z,8Z,11Z,14Z,17Z)/16:1(9Z))
